1-(5-fluoropentyl)-3-(4-methyl-1-naphthoyl)indole
Homo sapiens, Comparative Toxicogenomics Database, MeSH C000594853

1-(5-fluoropentyl)-3-(4-methyl-1-naphthoyl)indole results in increased activity of protein:
- CNR1, CNR2 (PMID 27779402)

Interactions in context:
- 1-(5-fluoropentyl)-3-(4-methyl-1-naphthoyl)indole promotes the reaction [ARRB2 protein binds to CNR1 protein] (PMID 27779402)
- 1-(5-fluoropentyl)-3-(4-methyl-1-naphthoyl)indole promotes the reaction [ARRB2 protein binds to CNR2 protein] (PMID 27779402)
- 1-(5-fluoropentyl)-3-(4-methyl-1-naphthoyl)indole analog inhibits the reaction [3-(2-hydroxy-4-(1,1-dimethylheptyl)phenyl)-4-(3-hydroxypropyl)cyclohexanol binds to and results in increased activity of CNR1 protein] (PMID 27429655)
- 1-(5-fluoropentyl)-3-(4-methyl-1-naphthoyl)indole analog inhibits the reaction [[3-(2-hydroxy-4-(1,1-dimethylheptyl)phenyl)-4-(3-hydroxypropyl)cyclohexanol binds to and results in increased activity of CNR1 protein] inhibits the reaction [Colforsin results in increased chemical synthesis of Cyclic AMP]] (PMID 27429655)
- 1-(5-fluoropentyl)-3-(4-methyl-1-naphthoyl)indole inhibits the reaction [3-(2-hydroxy-4-(1,1-dimethylheptyl)phenyl)-4-(3-hydroxypropyl)cyclohexanol binds to and results in increased activity of CNR1 protein] (PMID 27429655)
- 1-(5-fluoropentyl)-3-(4-methyl-1-naphthoyl)indole inhibits the reaction [[3-(2-hydroxy-4-(1,1-dimethylheptyl)phenyl)-4-(3-hydroxypropyl)cyclohexanol binds to and results in increased activity of CNR1 protein] inhibits the reaction [Colforsin results in increased chemical synthesis of Cyclic AMP]] (PMID 27429655)
- 1-(5-fluoropentyl)-3-(4-methyl-1-naphthoyl)indole inhibits the reaction [3-(2-hydroxy-4-(1,1-dimethylheptyl)phenyl)-4-(3-hydroxypropyl)cyclohexanol binds to CNR1 protein] (PMID 29113898)
- 1-(5-fluoropentyl)-3-(4-methyl-1-naphthoyl)indole analog inhibits the reaction [3-(2-hydroxy-4-(1,1-dimethylheptyl)phenyl)-4-(3-hydroxypropyl)cyclohexanol binds to and results in increased activity of CNR2 protein] (PMID 27429655)
- 1-(5-fluoropentyl)-3-(4-methyl-1-naphthoyl)indole analog inhibits the reaction [[3-(2-hydroxy-4-(1,1-dimethylheptyl)phenyl)-4-(3-hydroxypropyl)cyclohexanol binds to and results in increased activity of CNR2 protein] inhibits the reaction [Colforsin results in increased chemical synthesis of Cyclic AMP]] (PMID 27429655)
- 1-(5-fluoropentyl)-3-(4-methyl-1-naphthoyl)indole inhibits the reaction [3-(2-hydroxy-4-(1,1-dimethylheptyl)phenyl)-4-(3-hydroxypropyl)cyclohexanol binds to and results in increased activity of CNR2 protein] (PMID 27429655)
- 1-(5-fluoropentyl)-3-(4-methyl-1-naphthoyl)indole inhibits the reaction [[3-(2-hydroxy-4-(1,1-dimethylheptyl)phenyl)-4-(3-hydroxypropyl)cyclohexanol binds to and results in increased activity of CNR2 protein] inhibits the reaction [Colforsin results in increased chemical synthesis of Cyclic AMP]] (PMID 27429655)
- 1-(5-fluoropentyl)-3-(4-methyl-1-naphthoyl)indole inhibits the reaction [3-(2-hydroxy-4-(1,1-dimethylheptyl)phenyl)-4-(3-hydroxypropyl)cyclohexanol binds to CNR2 protein] (PMID 29113898)
- 1-(5-fluoropentyl)-3-(4-methyl-1-naphthoyl)indole analog inhibits the reaction [lysophosphatidylinositol binds to and results in increased activity of GPR55 protein] (PMID 27429655)

Effects on cell and tissue processes:
- 1-(5-fluoropentyl)-3-(4-methyl-1-naphthoyl)indole analog inhibits the reaction [[lysophosphatidylinositol binds to and results in increased activity of GPR55 protein] which results in increased desensitization of G protein-coupled receptor signaling pathway by arrestin], in CHO Cells (PMID 27429655)
